Organism: Cryptosporidium hominis TU502
Source: Library of Apicomplexan Metabolic Pathways (LAMP)

Enzymes:
- Proline hydroxylase; EC Number: 1.14.11.2; Gene id: Chro.30441
- Pyrroline-5-carboxylate reductase; EC Number: 1.5.1.2; Gene id: Chro.60426
- Pro-tRNA ligase; EC Number: 6.1.1.15; Gene id: Chro.60505
- other listed genes: Chro.trn007, Chro.trn008, Chro.trn019

The pathway described above is: Proline metabolism

Proline is a non essential amino acid which is de novo synthesised from glutamate (glutamate metabolism pathway) in Cryptosporidium species [1]. This pathway shows the enzymes which catalyse the conversion of proline into 4-hydroxy-L-proline and pyrroline-5-carboxylate. The enzyme ornithine aminotransferase present in Toxoplasma gondii is absent in Cryptosporidium species. In addition, arginase (converts arginine into ornithine) present in Plasmodium falciparum is absent in Coccidia including Cryptosporidia and has led to the shortening of arginine and proline metabolism pathway in MPMP to proline metabolism pathway here.
List of genes annotated as tRNA-Pro in C. hominis genome

Sources and fates of metabolites:
- substrate Proline, from Glutamate metabolism
- product 4-hydroxy-L-proline, used in ?
- substrate 2-oxoglutarate, from Host
- product Succinate, used in Host
